Organism: Homo sapiens
Modification: methylation

Substrates and sites (the sources may list a subunit or partner of the modifying enzyme):
1. EWSR1: Arg490 [dbPTM; PMID 11278906, 18320585]; Arg572 [dbPTM; PMID 11278906, 18320585]; Arg596 [dbPTM; PMID 11278906, 18320585]; Arg603 [dbPTM; PMID 11278906, 18320585]; Arg607 [dbPTM; PMID 11278906, 18320585]
2. [this protein]: Arg58 [dbPTM; PMID 17925405]; Arg73 [dbPTM; PMID 17925405]

Enzyme: PRMT8
Protein name: Protein arginine N-methyltransferase 8